6-aminohexanoate-oligomer endohydrolase
EC 3.5.1.117
Class: Hydrolases > Acting on carbon-nitrogen bonds, other than peptide bonds > In linear amides
Systematic name: 6-aminohexanoate oligomer endoamidohydrolase
Also called: endo-type 6-aminohexanoate oligomer hydrolase; Ahx endo-type-oligomer hydrolase; 6-aminohexanoate oligomer hydrolase; Ahx-oligomer hydrolase; nylon hydrolase; nylon-oligomer hydrolase; NylC; nylon-6 hydrolase (ambiguous)

[Reaction]
  [N-(6-aminohexanoyl)]n + H2O = [N-(6-aminohexanoyl)]n-x + [N-(6-aminohexanoyl)]x

[Reactions in KEGG]
  6-Aminohexanoate cyclic oligomer + H2O <=> [N-(6-Aminohexanoyl)]n (R10978)
  [N-(6-Aminohexanoyl)]n <=> N-(6-Aminohexanoyl)-6-aminohexanoate (R10979)
  [N-(6-Aminohexanoyl)]n(n) + H2O <=> [N-(6-Aminohexanoyl)]n(n-x) + [N-(6-Aminohexanoyl)]n(x) (R10976)

[Substrates]
  [N-(6-aminohexanoyl)]n; H2O

[Products]
  [N-(6-aminohexanoyl)]n-x; [N-(6-aminohexanoyl)]x

[Pathways]
  Caprolactam degradation (map00930)
  Microbial metabolism in diverse environments (map01120)

[Comment]
  The enzyme is involved in degradation of nylon-6 oligomers. It degrades linear or cyclic oligomers of poly(6-aminohexanoate) with a degree of polymerization greater than three (n > 3) by endo-type cleavage, to oligomers of a length of two or more (2 <= x < n). It shows negligible activity with N-(6-aminohexanoyl)-6-aminohexanoate (cf. EC 3.5.1.46, 6-aminohexanoate-oligomer exo hydrolase) or with 1,8-diazacyclotetradecane-2,9-dione (cf. EC 3.5.2.12, 6-aminohexanoate-cyclic-dimer hydrolase).

[Orthologs]
  6-aminohexanoate-oligomer endohydrolase (nylC, K19963)

[History]
  EC 3.5.1.117 created 2014

[References]
  Kakudo S et al. Nylon oligomer degradation gene, nylC, on plasmid pOAD2 from a Flavobacterium strain encodes endo-type 6-aminohexanoate oligomer hydrolase: purification and characterization of the nylC gene product. Appl Environ Microbiol 59:3978-80 (1993) PMID:8285701
  Yasuhira K et al. 6-Aminohexanoate oligomer hydrolases from the alkalophilic bacteria Agromyces sp. strain KY5R and Kocuria sp. strain KY2. Appl Environ Microbiol 73:7099-102 (2007) PMID:17827307
  Negoro S et al. Three-dimensional structure of nylon hydrolase and mechanism of nylon-6 hydrolysis. J Biol Chem 287:5079-90 (2012) PMID:22187439
